FGF20 (fibroblast growth factor 20)
Signalling relations curated in SPIKE. Organism: Homo sapiens.

Member of: FGF (family)
Upstream: MIR433 inhibits (-) FGF20 [Wang 2008, PMID 18252210]